RNR regulation in S
Genetic instability in budding and fission yeast—sources and mechanisms. Adrianna Skoneczna, et al. FEMS Microbiol Rev. 2015 Nov;39(6):917-967. PMC4608483, F2

The RNR regulation in S. cerevisiae. The transcription of RNR genes in the cell cycle is MBF dependent, and occurs in G1 reaching the maximum near G1/S transition. When Stb1 is unphosphorylated, it binds the Swi6 subunit of the MBF complex causing repression of RNR genes. In early G1 phase, Stb1 is phosphorylated by CDK which turns on RNR transcription. In late G1, Nrm1 promotes the MBF-dependent repression of RNR genes. In response to DNA damage in the S phase, the Mec1/Rad53/Dun1 kinase cascade activates RNR transcription. Hyperphosphorylation of Crt1 repressor turns on the expression of RNR2,3,4 genes. Moreover, phosphorylation by Rad53 of Nrm1 causes its release from RNR promoters; and phosphorylation of Ixr1 activates the transcription of RNR1 gene. Additionally, the Mec1/Rad53/Dun1 pathway activates RNR activity by promoting the phosphorylation and degradation of the RNR inhibitor, Sml1 and enhancing the relocalization of small RNR subunits to the cytoplasm via modifications of Wtm1 (nuclear anchor protein for RNR small subunits) and Dif1 (importin). Protein names in white refer to transcription factors, in black to proteins with other functions.

Text mining of the figure suggests these Homo sapiens genes: RNR4, MT-RNR2, RNR2, RNR3, MT-RNR1, RNR1
